FZD1: pathway-derived functional interactions
Reactome functional interaction network. Organism: Homo sapiens.

FZD1 acts on [activation, catalysis, same complex, shared input] DVL1.
FZD1 acts on [activation, catalysis] CTNNB1.
FZD1 acts on [activation, same reaction] CSNK1A1.
FZD1 acts on [activation] AMER1, APC.
FZD1 acts on [catalysis, same complex, shared input] DVL2, DVL3.
FZD1 inhibits (-) and is acted on by [activation, inhibition, same complex, shared input] WNT1, WNT10B, WNT7A.
FZD1 is acted on by [catalysis] CSNK1G2.
FZD1 is functionally linked, without direction, to [same complex, same reaction, shared input] AXIN1, GSK3B.
FZD1 is functionally linked, without direction, to [same complex, shared input] LRP5, WNT10A, WNT11, WNT16, WNT2, WNT2B, WNT3, WNT5B, WNT6, WNT7B, WNT8A, WNT8B, WNT9B.
FZD1 is functionally linked, without direction, to [same reaction] CSNK2A1.
FZD1 is inhibited by (-) [inhibition, same complex, shared input] LRP6, WNT3A, WNT4, WNT5A, WNT9A.
FZD1 is inhibited by (-) [inhibition, shared input] DKK1.
FZD1 is inhibited by (-) [inhibition] KREMEN2, SFRP1, SFRP2, SOST, WIF1.